Curated chemical-gene interactions, Comparative Toxicogenomics Database (part 4 of 18)
Organism: Homo sapiens

- [[[the compound co-treated with 2,5,7,8-tetramethyl-2R-(4R,8R,12-trimethyltridecyl)chroman-6-yloxy acetic acid] results in increased phosphorylation of ABL1 protein] which results in increased expression of TP73 protein] which results in increased expression of PMAIP1 protein (PMID 21214929)
- [[[the compound co-treated with 2,5,7,8-tetramethyl-2R-(4R,8R,12-trimethyltridecyl)chroman-6-yloxy acetic acid] results in increased phosphorylation of ABL1 protein] which results in increased expression of TP73 protein] which results in increased expression of TNFRSF10B protein (PMID 21214929)
- [TP53 protein affects the susceptibility to the compound] which affects the expression of ABL1 mRNA (PMID 36634904)
- ABLIM1 protein affects the susceptibility to the compound (PMID 16217747)
- ACO1 protein affects the susceptibility to the compound (PMID 16217747)
- ACP1 protein affects the susceptibility to the compound (PMID 16217747)
- ACTN1 protein affects the susceptibility to the compound (PMID 16217747)
- ADD3 protein affects the susceptibility to the compound (PMID 16217747)
- ADGRL1 protein affects the susceptibility to the compound (PMID 16217747)
- AGL protein affects the susceptibility to the compound (PMID 16217747)
- AHR protein affects the uptake of the compound (PMID 39427782)
- [the compound co-treated with Paclitaxel co-treated with Fluorouracil] results in increased expression of AIFM1 protein (PMID 16168113)
- [the compound co-treated with Paclitaxel] results in increased expression of AIFM1 protein (PMID 16168113)
- AKAP12 protein affects the susceptibility to the compound (PMID 16217747)
- AKR1A1 protein results in increased reduction of the compound (PMID 18322072)
- AKR1A1 results in increased metabolism of the compound (PMID 18276838)
- [AKR1A1 results in increased metabolism of the compound] which results in increased chemical synthesis of adriamycinol (PMID 18276838)
- AKR1A1 SNP affects the metabolism of the compound (PMID 18276838)
- AKR1B1 protein results in increased abundance of and results in increased susceptibility to the compound (PMID 37257577)
- AKR1B10 protein results in decreased susceptibility to the compound (PMID 25686905)
- [AKR1B10 protein results in decreased susceptibility to the compound] which results in increased expression of MMP2 mRNA (PMID 25686905)
- [AKR1B10 protein results in decreased susceptibility to the compound] which results in increased phosphorylation of MAPK1 protein (PMID 25686905)
- [AKR1B10 protein results in decreased susceptibility to the compound] which results in increased phosphorylation of MAPK3 protein (PMID 25686905)
- [AKR1B10 protein results in decreased susceptibility to the compound] which results in increased secretion of MMP2 protein (PMID 25686905)
- Oleanolic Acid inhibits the reaction [AKR1B10 protein results in decreased susceptibility to the compound] (PMID 25686905)
- Oleanolic Acid inhibits the reaction [[AKR1B10 protein results in decreased susceptibility to the compound] which results in increased expression of MMP2 mRNA] (PMID 25686905)
- Oleanolic Acid inhibits the reaction [[AKR1B10 protein results in decreased susceptibility to the compound] which results in increased secretion of MMP2 protein] (PMID 25686905)
- AKR1C3 protein affects the reduction of the compound (PMID 18635746)
- AKR1C3 results in increased metabolism of the compound (PMID 20837989)
- AKR7A2 results in increased metabolism of the compound (PMID 20837989)
- 2-(1H-indazol-4-yl)-6-(4-methanesulfonylpiperazin-1-ylmethyl)-4-morpholin-4-ylthieno(3,2-d)pyrimidine inhibits the reaction [the compound results in increased phosphorylation of AKT1 protein] (PMID 20826841)
- [2-(1-hydroxy-4-oxocyclohexa-2,5-dienyl)pyran-4-one results in increased susceptibility to the compound] which results in decreased phosphorylation of AKT1 protein (PMID 28987325)
- 2-(4-morpholinyl)-8-phenyl-4H-1-benzopyran-4-one inhibits the reaction [PTK2 protein promotes the reaction [the compound results in increased phosphorylation of AKT1 protein]] (PMID 16168102)
- 2-(morpholin-4-yl)benzo(h)chromen-4-one inhibits the reaction [the compound results in increased phosphorylation of AKT1 protein] (PMID 20826841)
- AKT1 protein modified form inhibits the reaction [[the compound co-treated with methylselenic acid] results in increased degradation of PARP1 protein] (PMID 17339365)
- AKT1 protein modified form inhibits the reaction [[the compound co-treated with Selenium] results in increased degradation of PARP1 protein] (PMID 17339365)
- AKT1 protein results in decreased susceptibility to the compound (PMID 16782806)
- [the compound co-treated with 2-(4-morpholinyl)-8-phenyl-4H-1-benzopyran-4-one] results in decreased phosphorylation of AKT1 protein (PMID 23300809)
- the compound promotes the reaction [NVP ADW742 inhibits the reaction [IGF1 protein results in increased phosphorylation of AKT1 protein]] (PMID 16740780)
- the compound results in increased phosphorylation of and results in increased activity of AKT1 protein (PMID 16168102, 17935137)
- ERBB2 protein promotes the reaction [the compound results in increased phosphorylation of AKT1 protein] (PMID 16168102)
- ERBB3 protein inhibits the reaction [the compound results in decreased phosphorylation of AKT1 protein] (PMID 16168102)
- ginsenoside Rg1 inhibits the reaction [the compound results in increased expression of AKT1 mRNA] (PMID 34783124)
- methylselenic acid inhibits the reaction [the compound results in increased phosphorylation of AKT1 protein] (PMID 17339365)
- [methylselenic acid results in decreased phosphorylation of AKT1 protein] which results in increased susceptibility to the compound (PMID 17339365)
- PTEN protein inhibits the reaction [the compound results in increased phosphorylation of and results in increased activity of AKT1 protein] (PMID 17935137)
- PTEN protein promotes the reaction [the compound results in decreased expression of AKT1 protein modified form] (PMID 16438844)
- PTEN protein promotes the reaction [the compound results in decreased phosphorylation of AKT1 protein] (PMID 17359293)
- PTK2B protein inhibits the reaction [the compound results in increased phosphorylation of AKT1 protein] (PMID 16168102)
- PTK2 protein promotes the reaction [the compound results in increased phosphorylation of AKT1 protein] (PMID 16168102)
- Selenium inhibits the reaction [the compound results in increased phosphorylation of AKT1 protein] (PMID 17339365)
- [Selenium results in decreased phosphorylation of AKT1 protein] which results in increased susceptibility to the compound (PMID 17339365)
- AKT2 protein affects the susceptibility to the compound (PMID 18071906)
- [the compound co-treated with Resveratrol] affects the expression of AKT2 mRNA (PMID 26969377)
- AKT3 protein affects the susceptibility to the compound (PMID 18071906)
- CTSB protein results in increased cleavage of [the compound analog binds to ALB protein] (PMID 17378599)
- ALDH1A2 protein results in decreased susceptibility to the compound (PMID 22079344)
- ALDH2 protein results in decreased susceptibility to the compound (PMID 22079344)
- ALDH7A1 protein affects the susceptibility to the compound (PMID 16217747)
- [VRK1 protein affects the susceptibility to the compound] which affects the phosphorylation of ALKBH5 protein (PMID 38367682)
- TP53 gene mutant form inhibits the reaction [the compound results in increased expression of ALOX12B mRNA] (PMID 30258081)
- TP53 protein promotes the reaction [the compound results in increased expression of ALOX12B mRNA] (PMID 30258081)
- TP53 gene mutant form inhibits the reaction [the compound results in increased expression of ALOX5 mRNA] (PMID 30258081)
- TP53 protein promotes the reaction [the compound results in increased expression of ALOX5 mRNA] (PMID 30258081)
- AMFR mRNA affects the susceptibility to [Paclitaxel co-treated with Fluorouracil co-treated with the compound co-treated with Cyclophosphamide] (PMID 16896004)
- the compound promotes the reaction [CCAR1 protein binds to ANAPC2 protein] (PMID 21903591)
- 2-(4-morpholinyl)-8-phenyl-4H-1-benzopyran-4-one inhibits the reaction [ANGPT1 protein inhibits the reaction [the compound results in increased expression of TP53 protein]] (PMID 15763944)
- 2-(4-morpholinyl)-8-phenyl-4H-1-benzopyran-4-one inhibits the reaction [ANGPT1 protein results in decreased susceptibility to the compound] (PMID 15763944)
- ANGPT1 protein inhibits the reaction [the compound results in increased expression of FASLG mRNA] (PMID 15763944)
- ANGPT1 protein inhibits the reaction [the compound results in increased expression of FAS mRNA] (PMID 15763944)
- ANGPT1 protein inhibits the reaction [the compound results in increased expression of TP53 protein] (PMID 15763944)
- ANGPT1 protein results in decreased susceptibility to the compound (PMID 15763944)
- AOX1 protein affects the susceptibility to the compound (PMID 16217747)
- AP4E1 mRNA affects the susceptibility to the compound (PMID 16044152)
- ginsenoside Rg1 promotes the reaction [the compound results in increased expression of APAF1 mRNA] (PMID 34783124)
- NORAD inhibits the reaction [the compound results in increased expression of APAF1 protein] (PMID 37406984)
- pluronic block copolymer p85 promotes the reaction [the compound results in increased expression of APAF1 mRNA] (PMID 15939500)
- API5 mRNA results in decreased susceptibility to the compound (PMID 16322897)
- APOBEC3C protein affects the susceptibility to the compound (PMID 16217747)
- APP protein affects the susceptibility to the compound (PMID 17608641)
- TP53 protein affects the reaction [APP protein affects the susceptibility to the compound] (PMID 17608641)
- the compound binds to and results in decreased activity of AR protein (PMID 25752796)
- the compound binds to and results in increased activity of AR protein (PMID 25752796)
- ARHGDIA mRNA affects the reaction [the compound results in increased activity of CASP3 protein] (PMID 17264767)
- ARHGDIA mRNA affects the susceptibility to the compound (PMID 17264767)
- the compound inhibits the reaction [Thapsigargin results in increased expression of ATF4 protein] (PMID 16298333)
- PQQ Cofactor inhibits the reaction [the compound results in increased expression of ATG12 protein] (PMID 31226464)
- PQQ Cofactor inhibits the reaction [the compound results in increased expression of ATG16L1 protein] (PMID 31226464)
- PQQ Cofactor inhibits the reaction [the compound results in increased expression of ATG5 protein] (PMID 31226464)
- ATG7 mutant form inhibits the reaction [the compound results in increased degradation of SQSTM1 protein] (PMID 22927544)
- PQQ Cofactor inhibits the reaction [the compound results in increased expression of ATG7 protein] (PMID 31226464)
- 2-morpholin-4-yl-6-thianthren-1-yl-pyran-4-one inhibits the reaction [the compound results in increased activity of ATM protein] (PMID 22927544)
- 2-morpholin-4-yl-6-thianthren-1-yl-pyran-4-one inhibits the reaction [the compound results in increased phosphorylation of and results in decreased activity of ATM protein] (PMID 18347191)
- [3-amino-6-(4-(methylsulfonyl)phenyl)-N-phenylpyrazine-2-carboxamide affects the susceptibility to the compound] which results in increased expression of ATM mRNA (PMID 34519926)
- Acetylcysteine inhibits the reaction [ATM protein promotes the reaction [the compound results in increased activity of TP53 protein]] (PMID 15489221)
- Acetylcysteine inhibits the reaction [the compound promotes the reaction [ATM protein results in increased phosphorylation of CHEK1 protein]] (PMID 15489221)
- Acetylcysteine inhibits the reaction [the compound promotes the reaction [ATM protein results in increased phosphorylation of CHEK2 protein]] (PMID 15489221)
- Acetylcysteine inhibits the reaction [the compound promotes the reaction [ATM protein results in increased phosphorylation of NBN protein]] (PMID 15489221)
- Acetylcysteine inhibits the reaction [the compound promotes the reaction [ATM protein results in increased phosphorylation of SMC1A protein]] (PMID 15489221)
- Acetylcysteine inhibits the reaction [the compound promotes the reaction [ATM protein results in increased phosphorylation of TP53 protein]] (PMID 15489221)
- Acetylcysteine inhibits the reaction [the compound results in increased phosphorylation of ATM protein] (PMID 15489221)
- ATM protein promotes the reaction [the compound results in increased activity of TP53 protein] (PMID 15489221)
- Caffeine inhibits the reaction [the compound results in increased activity of ATM protein] (PMID 22927544)
- Caffeine inhibits the reaction [the compound results in increased phosphorylation of and results in decreased activity of ATM protein] (PMID 18347191)
- the compound inhibits the reaction [BRCA1 protein binds to ATM promoter] (PMID 22832221)
- the compound inhibits the reaction [Nocodazole inhibits the reaction [Hydroxyurea results in increased phosphorylation of ATM protein]] (PMID 31597699)
- the compound inhibits the reaction [RBBP8 protein binds to ATM promoter] (PMID 22832221)
- the compound inhibits the reaction [[RBBP8 protein binds to BRCA1 protein binds to E2F1 protein] which results in increased expression of ATM mRNA] (PMID 22832221)
- the compound promotes the reaction [ATM protein results in increased phosphorylation of CHEK1 protein] (PMID 15489221)
- the compound promotes the reaction [ATM protein results in increased phosphorylation of CHEK2 protein] (PMID 15489221)
- the compound promotes the reaction [ATM protein results in increased phosphorylation of NBN protein] (PMID 15489221)
- the compound promotes the reaction [ATM protein results in increased phosphorylation of SMC1A protein] (PMID 15489221)
- the compound promotes the reaction [ATM protein results in increased phosphorylation of TP53 protein] (PMID 15489221)
- the compound promotes the reaction [E2F1 protein results in decreased expression of ATM mRNA] (PMID 22832221)
- the compound results in increased phosphorylation of and results in increased activity of ATM protein (PMID 18347191)
- ginsenoside Rg1 promotes the reaction [the compound results in increased expression of ATM mRNA] (PMID 34783124)
- [TP53 protein affects the susceptibility to the compound] which affects the expression of ATM mRNA (PMID 36634904)
- Wortmannin inhibits the reaction [the compound promotes the reaction [ATM protein results in increased phosphorylation of TP53 protein]] (PMID 15489221)
- ATP5ME protein affects the susceptibility to the compound (PMID 16217747)
- [the compound co-treated with pluronic block copolymer p85] results in increased expression of ATP6V0E1 mRNA (PMID 16579640)
- ATP7A protein affects the localization of the compound (PMID 17510416)
- ATP7A protein results in decreased susceptibility to the compound (PMID 17510416)
- ATP7A protein results in increased export of the compound (PMID 17510416)
- Brefeldin A inhibits the reaction [ATP7A protein affects the localization of the compound] (PMID 17510416)
- Monensin inhibits the reaction [ATP7A protein affects the localization of the compound] (PMID 17510416)
- [3-amino-6-(4-(methylsulfonyl)phenyl)-N-phenylpyrazine-2-carboxamide affects the susceptibility to the compound] which results in decreased phosphorylation of ATR protein (PMID 34519926)
- [prexasertib affects the susceptibility to the compound] which results in decreased phosphorylation of ATR protein (PMID 34519926)
- [TP53 protein affects the susceptibility to the compound] which affects the expression of ATR mRNA (PMID 36634904)
- [TP53 protein affects the susceptibility to the compound] which affects the expression of ATRIP mRNA (PMID 36634904)
- TP53 protein affects the reaction [the compound results in increased expression of ATRX mRNA] (PMID 36634904)
- [TP53 protein affects the susceptibility to the compound] which affects the expression of ATRX mRNA (PMID 36634904)
- [VRK1 protein affects the susceptibility to the compound] which affects the phosphorylation of ATRX protein (PMID 38367682)
- bisphenol A inhibits the reaction [the compound results in increased expression of AURKA mRNA] (PMID 26320837)
- AURKB protein affects the susceptibility to the compound (PMID 16217747)
- AXL protein affects the susceptibility to the compound (PMID 16217747)
- BACH1 mRNA results in decreased susceptibility to the compound (PMID 16322897)
- the compound promotes the reaction [MAPK14 protein results in decreased phosphorylation of BAD protein] (PMID 16843435)
- PTEN protein promotes the reaction [the compound results in decreased expression of BAD protein modified form] (PMID 16438844)
- PTEN protein promotes the reaction [the compound results in decreased phosphorylation of BAD protein] (PMID 17359293)
- Sildenafil Citrate promotes the reaction [the compound results in decreased phosphorylation of BAD protein] (PMID 20884855)
- [the compound co-treated with Cyclophosphamide] affects the expression of BAG1 mRNA (PMID 16322899)
- BAG2 protein inhibits the reaction [the compound inhibits the reaction [Carbonyl Cyanide m-Chlorophenyl Hydrazone results in increased lipidation of MAP1LC3B protein]] (PMID 39442788)
- BAK1 protein results in decreased susceptibility to the compound (PMID 11313874)
- BAK1 protein results in increased susceptibility to the compound (PMID 17688235)
- BAK1 protein results in increased susceptibility to [the compound co-treated with PI103] (PMID 20856197)
- benzoylcarbonyl-valyl-aspartyl-valyl-alanyl-aspartyl-fluoromethyl ketone inhibits the reaction [the compound results in increased activity of BAK1 protein] (PMID 15917298)
- the compound results in increased expression of and results in increased activity of BAK1 protein (PMID 20856197)
- Folic Acid inhibits the reaction [the compound results in decreased expression of BAK1 mRNA] (PMID 30581319)
- rottlerin inhibits the reaction [the compound results in increased activity of BAK1 protein] (PMID 15917298)
- 2-(2'-(5-ethyl-3,4-diphenyl-1H-pyrazol-1-yl)biphenyl-3-yloxy)acetic acid inhibits the reaction [the compound results in increased expression of BAX protein] (PMID 39922518)
- 2-(4-morpholinyl)-8-phenyl-4H-1-benzopyran-4-one promotes the reaction [the compound results in increased expression of and results in increased activity of BAX protein] (PMID 20856197)
- 4-amino-1,8-naphthalimide promotes the reaction [the compound affects the localization of BAX protein] (PMID 15456408)
- Acetylcysteine inhibits the reaction [the compound results in increased expression of BAX protein] (PMID 17542780)
- [Amifostine co-treated with the compound] results in increased expression of BAX mRNA (PMID 15985719)
- [Arsenic Trioxide co-treated with the compound co-treated with Magnetite Nanoparticles analog] affects the expression of BAX mRNA (PMID 24738333)
- [Arsenic Trioxide co-treated with the compound co-treated with Magnetite Nanoparticles analog] affects the expression of BAX protein (PMID 24738333)
- BAX affects the susceptibility to the compound (PMID 15492826)
- BAX protein affects the susceptibility to the compound (PMID 16322301)
- BAX protein results in increased susceptibility to [the compound co-treated with PI103] (PMID 20856197)
- BCL2 protein inhibits the reaction [2-(4-morpholinyl)-8-phenyl-4H-1-benzopyran-4-one promotes the reaction [the compound results in increased expression of and results in increased activity of BAX protein]] (PMID 20856197)
- BCL2 protein inhibits the reaction [PI103 promotes the reaction [the compound results in increased expression of and results in increased activity of BAX protein]] (PMID 20856197)
- cobaltous chloride inhibits the reaction [[the compound results in increased phosphorylation of and results in increased activity of TP53 protein] which results in increased expression of BAX mRNA] (PMID 19714248)
- [[the compound co-treated with 2,5,7,8-tetramethyl-2R-(4R,8R,12-trimethyltridecyl)chroman-6-yloxy acetic acid] results in increased expression of TP73 protein] which results in increased expression of BAX mRNA (PMID 21214929)
- [[the compound co-treated with 2,5,7,8-tetramethyl-2R-(4R,8R,12-trimethyltridecyl)chroman-6-yloxy acetic acid] results in increased expression of TP73 protein] which results in increased expression of BAX protein (PMID 21214929)
- [the compound co-treated with Melatonin] results in increased expression of BAX protein (PMID 20333787, 33507000)
- [the compound co-treated with Paclitaxel] results in increased expression of BAX protein (PMID 16168113)
- [the compound co-treated with PI103] results in increased activity of BAX protein (PMID 23300809)
- [the compound co-treated with piperlongumine] results in increased expression of BAX protein (PMID 30611789)
- [the compound co-treated with Resveratrol] results in increased expression of BAX mRNA (PMID 26969377)
- [the compound co-treated with Resveratrol] results in increased expression of BAX protein (PMID 26969377)
- [the compound co-treated with Vincristine co-treated with Etoposide co-treated with Mitotane] results in decreased expression of BAX protein (PMID 9815696)
- the compound promotes the reaction [Melatonin results in increased expression of BAX mRNA] (PMID 33507000)
- the compound results in increased cleavage of and results in increased expression of BAX protein (PMID 15131059)
- the compound results in increased expression of and results in increased activity of BAX protein (PMID 20856197)
- [the compound results in increased phosphorylation of and results in increased activity of TP53 protein] which results in increased expression of BAX mRNA (PMID 19714248)
- Fluorouracil promotes the reaction [[the compound co-treated with Paclitaxel] results in increased expression of BAX protein] (PMID 16168113)
- [germacrone results in increased susceptibility to the compound] which results in increased expression of BAX (PMID 29655913)
- ginsenoside Rg1 promotes the reaction [the compound results in increased expression of BAX mRNA] (PMID 34783124)
- HIF1A protein affects the reaction [IL6 protein inhibits the reaction [the compound results in increased expression of BAX protein]] (PMID 29341321)
- IFNA1 protein promotes the reaction [the compound results in increased expression of BAX protein] (PMID 17959036)
- IL6 protein inhibits the reaction [the compound results in increased expression of BAX protein] (PMID 29341321)
- Morphine inhibits the reaction [the compound results in increased expression of BAX protein] (PMID 17542780)
- NORAD inhibits the reaction [the compound results in increased expression of BAX protein] (PMID 37406984)
- [Oleanolic Acid results in increased susceptibility to the compound] which affects the expression of BAX mRNA (PMID 37345903)
- PI103 promotes the reaction [the compound results in increased expression of and results in increased activity of BAX protein] (PMID 20856197)
- pluronic block copolymer p85 promotes the reaction [the compound results in increased expression of BAX mRNA] (PMID 15939500)
- PRKAR2B protein inhibits the reaction [TDRG1 protein affects the reaction [the compound results in increased expression of BAX protein]] (PMID 35524977)
- Tamoxifen promotes the reaction [the compound results in decreased expression of BAX mRNA] (PMID 19757172)
- TP53 protein affects the reaction [the compound results in increased expression of BAX protein] (PMID 34126102)
- TP53 protein mutant form affects the reaction [the compound results in decreased expression of BAX mRNA] (PMID 24816189)
- TP53 protein mutant form affects the reaction [the compound results in increased expression of BAX protein] (PMID 24816189)
- TP53 protein promotes the reaction [2-(4-morpholinyl)-8-phenyl-4H-1-benzopyran-4-one promotes the reaction [the compound results in increased expression of and results in increased activity of BAX protein]] (PMID 20856197)
- TP53 protein promotes the reaction [PI103 promotes the reaction [the compound results in increased activity of BAX protein]] (PMID 20856197)
- [YAP1 protein promotes the reaction [[the compound co-treated with 2,5,7,8-tetramethyl-2R-(4R,8R,12-trimethyltridecyl)chroman-6-yloxy acetic acid] results in increased expression of TP73 protein]] which results in increased expression of BAX protein (PMID 21214929)
- cobaltous chloride inhibits the reaction [[the compound results in increased phosphorylation of and results in increased activity of TP53 protein] which results in increased expression of BBC3 mRNA] (PMID 19714248)
- [the compound co-treated with 2-(4-morpholinyl)-8-phenyl-4H-1-benzopyran-4-one] results in increased expression of BBC3 protein (PMID 20856197)
- [the compound co-treated with PI103] results in increased expression of BBC3 protein (PMID 20856197)
- the compound promotes the reaction [[TP53 protein binds to BBC3 promoter] which results in increased expression of BBC3 mRNA] (PMID 19714248, 19714248)
- [the compound results in increased phosphorylation of and results in increased activity of TP53 protein] which results in increased expression of BBC3 mRNA (PMID 19714248)
- TP53 protein affects the reaction [the compound results in increased expression of BBC3 protein] (PMID 34126102)
- TP53 protein mutant form affects the reaction [the compound results in increased expression of BBC3 protein] (PMID 24816189)
- TP53 protein promotes the reaction [[the compound co-treated with 2-(4-morpholinyl)-8-phenyl-4H-1-benzopyran-4-one] results in increased expression of BBC3 protein] (PMID 20856197)
- TP53 protein promotes the reaction [[the compound co-treated with PI103] results in increased expression of BBC3 protein] (PMID 20856197)
- BBS12 mRNA affects the susceptibility to the compound (PMID 16044152)
- BBS4 mRNA affects the susceptibility to [Paclitaxel co-treated with Fluorouracil co-treated with the compound co-treated with Cyclophosphamide] (PMID 16896004)
- BBS4 protein affects the susceptibility to the compound (PMID 16217747)
- Acetylcysteine inhibits the reaction [the compound results in decreased expression of BCL2 protein] (PMID 17542780, 31563593)
- [Amifostine co-treated with the compound] results in decreased expression of BCL2 mRNA (PMID 15985719)
- [Arsenic Trioxide co-treated with the compound co-treated with Magnetite Nanoparticles analog] affects the expression of BCL2 mRNA (PMID 24738333)
- [Arsenic Trioxide co-treated with the compound co-treated with Magnetite Nanoparticles analog] affects the expression of BCL2 protein (PMID 24738333)
- BCL2 protein affects the susceptibility to the compound (PMID 16322301, 16450387, 17541305)
- BCL2 protein inhibits the reaction [2-(4-morpholinyl)-8-phenyl-4H-1-benzopyran-4-one promotes the reaction [the compound results in increased cleavage of and results in increased activity of and results in increased localization of BID protein]] (PMID 20856197)
- BCL2 protein inhibits the reaction [2-(4-morpholinyl)-8-phenyl-4H-1-benzopyran-4-one promotes the reaction [the compound results in increased cleavage of CASP3 protein]] (PMID 20856197)
- BCL2 protein inhibits the reaction [2-(4-morpholinyl)-8-phenyl-4H-1-benzopyran-4-one promotes the reaction [the compound results in increased cleavage of CASP8 protein]] (PMID 20856197)
- BCL2 protein inhibits the reaction [2-(4-morpholinyl)-8-phenyl-4H-1-benzopyran-4-one promotes the reaction [the compound results in increased cleavage of CASP9 protein]] (PMID 20856197)
- BCL2 protein inhibits the reaction [PI103 promotes the reaction [the compound results in increased cleavage of and results in increased activity of and results in increased localization of BID protein]] (PMID 20856197)
- BCL2 protein inhibits the reaction [PI103 promotes the reaction [the compound results in increased cleavage of CASP3 protein]] (PMID 20856197)
- BCL2 protein inhibits the reaction [PI103 promotes the reaction [the compound results in increased cleavage of CASP8 protein]] (PMID 20856197)
- BCL2 protein inhibits the reaction [PI103 promotes the reaction [the compound results in increased cleavage of CASP9 protein]] (PMID 20856197)
- BCL2 protein results in decreased susceptibility to the compound (PMID 8781438)
- BCL2 protein results in decreased susceptibility to [the compound co-treated with 2-(4-morpholinyl)-8-phenyl-4H-1-benzopyran-4-one] (PMID 20856197)
- BCL2 protein results in decreased susceptibility to [the compound co-treated with PI103] (PMID 20856197)
- [[the compound co-treated with 2,5,7,8-tetramethyl-2R-(4R,8R,12-trimethyltridecyl)chroman-6-yloxy acetic acid] results in increased expression of TP73 protein] which results in decreased expression of BCL2 mRNA (PMID 21214929)
- [[the compound co-treated with 2,5,7,8-tetramethyl-2R-(4R,8R,12-trimethyltridecyl)chroman-6-yloxy acetic acid] results in increased expression of TP73 protein] which results in decreased expression of BCL2 protein (PMID 21214929)
- [the compound co-treated with bisphenol A] results in increased expression of BCL2 protein (PMID 19270784)
- [the compound co-treated with Cyclophosphamide] affects the expression of BCL2 mRNA (PMID 16322899)
- [the compound co-treated with Dexamethasone co-treated with Vincristine co-treated with Cytarabine co-treated with Mercaptopurine co-treated with Methotrexate co-treated with Cyclophosphamide co-treated with Enzymes and Coenzymes] results in increased expression of BCL2 protein (PMID 21182165)
- [the compound co-treated with Melatonin] results in decreased expression of BCL2 protein (PMID 20333787, 33507000)
- [the compound co-treated with Resveratrol] results in decreased expression of BCL2 mRNA (PMID 26969377)
- [the compound co-treated with Resveratrol] results in decreased expression of BCL2 protein (PMID 26969377)
- [the compound co-treated with Vincristine co-treated with Etoposide co-treated with Mitotane] results in decreased expression of BCL2 protein (PMID 9815696)
- the compound promotes the reaction [Melatonin results in decreased expression of BCL2 mRNA] (PMID 33507000)

Compound: Doxorubicin (MeSH D004317)
